Left: As cancer cells proliferate and tumors progress, T cell receptors become chronically stimulated, lose their effector functions, and become exhausted
Epitherapy and immune checkpoint blockade: using epigenetic reinvigoration of exhausted and dysfunctional T cells to reimburse immunotherapy response. Isabella McGoverne, et al. BMC Immunol. 2020;21:22. PMC7175524, Fig. 2

Left: As cancer cells proliferate and tumors progress, T cell receptors become chronically stimulated, lose their effector functions, and become exhausted. Middle: In contrast to immunotherapies, the administration of epitherapies alters the gene expression of T cells. Epitherapy may “level the playing field” between cancer and immune cells by reducing tumor aggression through reprogramming of cancer stem cells from the mesenchymal to the epithelial phenotype. Additionally, epitherapies prime different subsets of exhausted T cells to better respond to immunotherapy. Different classes of epigenetic therapy have distinct transcriptional roles in resetting the epigenome. Right: Once primed by epitherapies and treated with monoclonal antibodies, such as blockade to the PD-1/PD-L1 pathway, T cells have optimal capacity for reinvigoration long term

Automatic matches of the figure's words to Homo sapiens gene names (unchecked): PDCD1, LAG3, HAVCR2, CD274
